Gluconeogenesis in Streptococcus equi subsp. zooepidemicus (strain MGCS10565)

Class: Carbohydrate biosynthesis

Member: Glucose-6-phosphate isomerase, gene pgi (Sez_0203), UniProt B4U0D8, EC 5.3.1.9
  alpha-D-glucose 6-phosphate = beta-D-fructose 6-phosphate [RHEA:11816]
  Location: Cytoplasm
  Function: Catalyzes the reversible isomerization of glucose-6-phosphate to fructose-6-phosphate.
  Evidence for the pathway: by sequence model
Member: Triosephosphate isomerase, gene tpiA (Sez_1321), UniProt B4U3U0, EC 5.3.1.1
  D-glyceraldehyde 3-phosphate = dihydroxyacetone phosphate [RHEA:18585]
  Location: Cytoplasm
  Evidence for the pathway: by sequence model
